Characterised fungal biosynthetic genes: enfumafungin (FunBGCs)

Organism: Hormonema carpetanum ATCC 74360

Genes, in cluster order
- efuD (AWW17213.1; 454 aa, +): transcription factor EfuD